A KEGG ortholog group

Functional classification:
  KEGG Orthology (KO) > Brite Hierarchies > Protein families: metabolism > Polyketide biosynthesis proteins
  Polyketide biosynthesis proteins > Nonribosomal peptide synthetase (NRPS) > Linear NRPS > Arthrofactin type cyclic lipopeptide synthetase

Name of this ortholog: arthrofactin-type cyclic lipopeptide synthetase B
KEGG ortholog K15659
Symbol: ofaB, arfB

References:
  Roongsawang N et al. Cloning and characterization of the gene cluster encoding arthrofactin synthetase from Pseudomonas sp. MIS38. Chem Biol 10:869-80 (2003) doi:10.1016/j.chembiol.2003.09.004
  Balibar CJ et al. Generation of D amino acid residues in assembly of arthrofactin by dual condensation/epimerization domains. Chem Biol 12:1189-200 (2005) doi:10.1016/j.chembiol.2005.08.010
  Dubern JF et al. Genetic and functional characterization of the gene cluster directing the biosynthesis of putisolvin I and II in Pseudomonas putida strain PCL1445. Microbiology 154:2070-83 (2008) doi:10.1099/mic.0.2008/016444-0
  Gross H et al. The genomisotopic approach: a systematic method to isolate products of orphan biosynthetic gene clusters. Chem Biol 14:53-63 (2007) doi:10.1016/j.chembiol.2006.11.007
